A KEGG ortholog group

[Reactions catalysed]
- N(omega)-Hydroxyarginine + H2O <=> L-Ornithine + Hydroxyurea (R10466)

[Pathways]
- Biosynthesis of various antibiotics (map00998)
- Metabolic pathways (map01100)
- Biosynthesis of secondary metabolites (map01110)

[Modules]
- Cycloserine biosynthesis, arginine/serine => cycloserine (M00785)

[Functional classification]
- Enzymes > 3. Hydrolases > 3.5  Acting on carbon-nitrogen bonds, other than peptide bonds > 3.5.3  In linear amidines > 3.5.3.25  this ortholog

This ortholog is Nomega-hydroxy-L-arginine amidinohydrolase.
KEGG ortholog K19723
Symbol: dcsB
EC: 3.5.3.25

[Cross-references]
- COG: COG0010

[References]
- Kumagai T et al. Molecular cloning and heterologous expression of a biosynthetic gene cluster for the antitubercular agent D-cycloserine produced by Streptomyces lavendulae. Antimicrob Agents Chemother 54:1132-9 (2010) doi:10.1128/AAC.01226-09
